Reaction: 10-deoxymethymycin (MNXM1363803) + dTDP (MNXM152) + H(+) (MNXM1) = 10-deoxymethynolide (MNXM1363837) + dTDP-alpha-D-desosamine (MNXM1556)
Mass and charge balanced.
Compounds:
- 10-deoxymethymycin (MNXM1363803; chebi:63307), C25H44NO6, charge 1, SMILES CC[C@H]1OC(=O)[C@H](C)[C@@H](O[C@@H]2O[C@H](C)C[C@H]([NH+](C)C)[C@H]2O)[C@@H](C)C[C@@H](C)C(=O)/C=C/[C@H]1C
- dTDP (MNXM152; chebi:58369), C10H13N2O11P2, charge -3, SMILES CC1=CN([C@H]2C[C@H](O)[C@@H](COP(=O)([O-])OP(=O)([O-])[O-])O2)C(=O)NC1=O
- H(+) (MNXM1; mnx:PROTON), H, charge 1, SMILES [H+]
- 10-deoxymethynolide (MNXM1363837; chebi:29461), C17H28O4, charge 0, SMILES CC[C@H]1OC(=O)[C@H](C)[C@@H](O)[C@@H](C)C[C@@H](C)C(=O)/C=C/[C@H]1C
- dTDP-alpha-D-desosamine (MNXM1556; chebi:63260), C18H30N3O13P2, charge -1, SMILES CC1=CN([C@H]2C[C@H](O)[C@@H](COP(=O)([O-])OP(=O)([O-])O[C@H]3O[C@H](C)C[C@H]([NH+](C)C)[C@H]3O)O2)C(=O)NC1=O

The same reaction in each source database:
- KEGG: 10-Deoxymethynolide + dTDP-D-desosamine <=> 10-Deoxymethymycin + dTDP
- MetaCyc: dTDP-D-desosamine + 10-deoxymethynolide => 10-deoxymethymycin + dTDP + H+
- Rhea: 10-deoxymethynolide + dTDP-alpha-D-desosamine = 10-deoxymethymycin + dTDP + H(+)
- ModelSEED: dTDP-D-desosamine + 10-Deoxymethynolide = dTDP + YC-17
- ModelSEED: dTDP-alpha-D-desosamine + 10-Deoxymethynolide = dTDP + YC-17

Names: dTDP-3-dimethylamino-3,4,6-trideoxy-alpha-D-glucopyranose:10-deoxymethynolide 3-dimethylamino-4,6-dideoxy-alpha-D-glucosyltransferase; DesVII; R06460; glycosyltransferase DesVII; 10-deoxymethynolide desosaminyltransferase
EC numbers: 2.4.1.277 (10-deoxymethynolide desosaminyltransferase)
Source identifiers: KEGG R06460, MetaCyc RXN-12807, Rhea 31627, ModelSEED rxn04321, ModelSEED rxn39726
MetaNetX MNXR110265
